Sulfobromophthalein
organism not stated, Comparative Toxicogenomics Database, MeSH D013448

Sulfobromophthalein results in decreased activity of protein:
- SLCO1C1 (PMID 38761188)

Interactions in context:
- ABCC2 protein affects the transport of Sulfobromophthalein (PMID 17329856)
- SLCO1B2 protein affects the transport of Sulfobromophthalein (PMID 17329856)
- Sulfobromophthalein inhibits the reaction [SLCO1C1 protein results in increased uptake of Thyroxine] (PMID 38761188)
